# C1b-C2b:*-*:C1b+C1d-C2b+C1d; C1b-C2b:*-*:C1b+C5a-C2b+C5a
KEGG reaction class RC00239 (atom-type changes at the reaction centre, the different atoms and the matched atoms)

Substrate-product pairs:
Cucurbitacin B / 23,24-Dihydrocucurbitacin B

Reactions:
23,24-Dihydrocucurbitacin B + NAD+ <=> Cucurbitacin B + NADH + H+ (R03763)
23,24-Dihydrocucurbitacin B + NADP+ <=> Cucurbitacin B + NADPH + H+ (R03764)
